IFN-dependent and -independent ISG transcription mediated by complexes comprised unphosphorylated STATs
A Positive Feedback Amplifier Circuit That Regulates Interferon (IFN)-Stimulated Gene Expression and Controls Type I and Type II IFN Responses. Agata Michalska, et al. Front Immunol. 2018;9:1135. PMC5985295, Figure 2

IFN-dependent and -independent ISG transcription mediated by complexes comprised unphosphorylated STATs. In addition to the classical IFN signaling pathway based on complexes of phosphorylated STAT proteins (early response—details Figure ), evidence exists for the involvement of unphosphorylated versions of ISGF3 (U-ISGF3), GAF (U-STAT1), and STAT2/IRF9 (U-STAT2/IRF9), in maintaining basal expression of certain ISGs in unstimulated cells (IFN independent). In addition, these unphosphorylated complexes are instrumental in sustaining expression of ISGs in response to long-term IFN-I or IFN-II stimulation (IFN dependent), when the level of phosphorylated STAT proteins is decreasing, but de novo synthesized unphosphorylated STAT proteins accumulate and can be incorporated in unphosphorylated transcription factors (late response). Abbreviations: IFN, interferon; STAT, signal transducer and activator of transcription; IRF, interferon regulatory factor; JAK, Janus kinase; TYK, tyrosine kinase; ISGF3, interferon-stimulated gene factor 3; GAF, γ-activated factor; ISRE, interferon-stimulated response element; GAS, γ-activated sequence; ISG, interferon-stimulated gene; P, phosphate; U, unphosphorylated form.

Possible Homo sapiens genes, matched automatically to the figure's text: IFNGR2, IFNAR2, IFNAR1, IFNGR1, JAK2, TYK2, STAR, RP9
